CyclinD1-CDK4-CDK6 complex

Organism: Homo sapiens

Subunits:
G1/S-specific cyclin-D1 (CCND1, UniProt P24385). Regulatory component of the cyclin D1-CDK4 (DC) complex that phosphorylates and inhibits members of the retinoblastoma (RB) protein family including RB1 and regulates the cell-cycle during G(1)/S transition. Phosphorylation of RB1 allows dissociation of the transcription factor E2F from the RB/E2F complex and the subsequent transcription of E2F target genes which are responsible for the progression through the G(1) phase. Hypophosphorylates RB1 in early G(1) phase. Cyclin D-CDK4 complexes are major integrators of various mitogenenic and antimitogenic signals. Also substrate for SMAD3, phosphorylating SMAD3 in a cell-cycle-dependent manner and repressing its transcriptional activity. Component of the ternary complex, cyclin D1/CDK4/CDKN1B, required for nuclear translocation and activity of the cyclin D-CDK4 complex. Exhibits transcriptional corepressor activity with INSM1 on the NEUROD1 and INS promoters in a cell cycle-independent manner.
Cyclin-dependent kinase 4 (CDK4, UniProt P11802), EC 2.7.11.22. Ser/Thr-kinase component of cyclin D-CDK4 (DC) complexes that phosphorylate and inhibit members of the retinoblastoma (RB) protein family including RB1 and regulate the cell-cycle during G(1)/S transition. Phosphorylation of RB1 allows dissociation of the transcription factor E2F from the RB/E2F complexes and the subsequent transcription of E2F target genes which are responsible for the progression through the G(1) phase. Hypophosphorylates RB1 in early G(1) phase. Cyclin D-CDK4 complexes are major integrators of various mitogenenic and antimitogenic signals. Also phosphorylates SMAD3 in a cell-cycle-dependent manner and represses its transcriptional activity. Component of the ternary complex, cyclin D/CDK4/CDKN1B, required for nuclear translocation and activity of the cyclin D-CDK4 complex.
Cyclin-dependent kinase 6 (CDK6, UniProt Q00534), EC 2.7.11.22. Serine/threonine-protein kinase involved in the control of the cell cycle and differentiation; promotes G1/S transition. Phosphorylates pRB/RB1 and NPM1. Interacts with D-type G1 cyclins during interphase at G1 to form a pRB/RB1 kinase and controls the entrance into the cell cycle. Involved in initiation and maintenance of cell cycle exit during cell differentiation; prevents cell proliferation and regulates negatively cell differentiation, but is required for the proliferation of specific cell types (e.g. erythroid and hematopoietic cells). Essential for cell proliferation within the dentate gyrus of the hippocampus and the subventricular zone of the lateral ventricles. Required during thymocyte development. Promotes the production of newborn neurons, probably by modulating G1 length. Promotes, at least in astrocytes, changes in patterns of gene expression, changes in the actin cytoskeleton including loss of stress fibers, and enhanced motility during cell differentiation. Prevents myeloid differentiation by interfering with RUNX1 and reducing its transcription transactivation activity, but promotes proliferation of normal myeloid progenitors. Delays senescence. Promotes the proliferation of beta-cells in pancreatic islets of Langerhans. May play a role in the centrosome organization during the cell cycle phases (PubMed:23918663).